MNXR136513: rbs_459

Reaction: D-mannitol [side 1] + Mani-EIIBC-phosphate [side 2] = Mani-EIIBC [side 2] + D-mannitol 1-phosphate [side 2]
Not balanced or not checked. Transport between compartments.

The same reaction in each source database:
- ModelSEED rxn11147 (rbs_459): D-Mannitol [inside] + Mani-EIIBC-phosphate [outside] = D-glucitol 6-phosphate [outside] + Mani-EIIBC [outside]
